Organism: Kitasatospora aureofaciens (Streptomyces aureofaciens)

Member: Phosphoenolpyruvate transferase, gene fbiA, UniProt Q75UN1, EC 2.7.8.28
  enolpyruvoyl-2-diphospho-5'-guanosine + 7,8-didemethyl-8-hydroxy-5-deazariboflavin = dehydro coenzyme F420-0 + GMP + H(+) [RHEA:27510]
  Cofactors: Mg(2+)
  Function: Catalyzes the transfer of the phosphoenolpyruvate moiety from enoylpyruvoyl-2-diphospho-5'-guanosine (EPPG) to 7,8-didemethyl-8-hydroxy-5-deazariboflavin (FO) with the formation of dehydro coenzyme F420-0 and GMP.
  Evidence for the pathway: by sequence model
Member: Bifunctional F420 biosynthesis protein FbiB, gene fbiB, UniProt Q75UN0, EC 6.3.2.31, 6.3.2.34, 1.3.8.17
  oxidized coenzyme F420-0 + GTP + L-glutamate = oxidized coenzyme F420-1 + GDP + phosphate + H(+) [RHEA:30555]
  oxidized coenzyme F420-0 + FMN + H(+) = dehydro coenzyme F420-0 + FMNH2 [RHEA:60360]
  oxidized coenzyme F420-1 + GTP + L-glutamate = oxidized coenzyme F420-2 + GDP + phosphate + H(+) [RHEA:30523]
  Cofactors: Mg(2+), Mn(2+), K(+)
  Function: Bifunctional enzyme that catalyzes the GTP-dependent successive addition of two or more gamma-linked L-glutamates to the L-lactyl phosphodiester of 7,8-didemethyl-8-hydroxy-5-deazariboflavin (F420-0) to form polyglutamated F420 derivatives, and the FMNH2-dependent reduction of dehydro-F420-0 to form F420-0.
  Evidence for the pathway: by sequence model

Pathway: coenzyme F420 biosynthesis (cofactor biosynthesis) in Kitasatospora aureofaciens (Streptomyces aureofaciens).
